Enah (ENAH actin regulator)
Mus musculus, PhosphoSitePlus regulatory sites

Protein type: Adaptor/scaffold; Motility/polarity/chemotaxis
UniProt: Q03173-4

Modified sites with a known effect (1):
- S236 phosphorylation: WERERRMsNAAPSSD | process: cell motility, altered; cytoskeletal reorganization; cell growth, altered | PMID 12134088; 15066263
